EC 3.4.22.34: Legumain (BRENDA) (part 7 of 8)
Reaction: hydrolysis of proteins and small molecule substrates at -Asn-/-Xaa- bonds

Protein in Saccharum sp.: H2EUL5 (sugarcane cultivar SP80-3280) [Santos-Silva 2012]
Substrates and products in Saccharum sp.: Z-Ala-Ala-Asn-7-amido-4-methylcoumarin + H2O -> Z-Ala-Ala-Asn + 7-amino-4-methylcoumarin [Santos-Silva 2012]; Z-Val-Ala-Asn-7-amido-4-methylcoumarin + H2O -> Z-Val-Ala-Asn + 7-amino-4-methylcoumarin [Santos-Silva 2012]
Inhibitors (-) in Saccharum sp.: cystatin 3 (strong inhibition) [Santos-Silva 2012]; iodoacetamide (irreversible millimolar inhibitor) [Santos-Silva 2012]; E-64 has no effect on enzyme activity [Santos-Silva 2012]
Ki in Saccharum sp.: 0.28 mM for cystatin 3 (pH and temperature not specified in the publication) [Santos-Silva 2012]
Expression in Saccharum sp.: down-regulated (the enzyme expression is down-regulated in plantlets treated with salicylic acid) [Santos-Silva 2012]; enzyme expression is not affected by jasmonic acid and gibberellic acid [Santos-Silva 2012]; up-regulated (the enzyme expression is up-regulated in plantlets treated with abscisic acid) [Santos-Silva 2012]
Source tissue in Saccharum sp.: apical meristem [Santos-Silva 2012]; internode [Santos-Silva 2012]; leaf [Santos-Silva 2012]; leaf roll [Santos-Silva 2012]; plant bud (germinating, lateral) [Santos-Silva 2012]; root band [Santos-Silva 2012]
Subunits in Saccharum sp.: x * 60000, SDS-PAGE [Santos-Silva 2012]
Molecular weight in Saccharum sp.: 60000 Da (x * 60000, SDS-PAGE) [Santos-Silva 2012]
pH optimum in Saccharum sp.: 6-6.5 [Santos-Silva 2012]
pH range in Saccharum sp.: 4-8 (no activity below pH 4.0 or above pH 8.0) [Santos-Silva 2012]
Temperature optimum in Saccharum sp.: 37 °C [Santos-Silva 2012]
Temperature range in Saccharum sp.: 30 °C (high activity (90%) is observed at 30°C, while a gradual loss of activity is observed after the prolonged exposure to higher temperatures) [Santos-Silva 2012]
Thermal stability in Saccharum sp.: 4-10 °C (the enzyme is less affected when incubated at 4 or 10°C for 1 h) [Santos-Silva 2012]
Cloning in Saccharum sp.: expressed in Pichia pastoris [Santos-Silva 2012]
Names used in Saccharum sp.: LeG [Santos-Silva 2012]; vacuolar processing enzyme [Santos-Silva 2012]; VPE [Santos-Silva 2012]

Protein in Dictyocaulus viviparus: leg-1 (I6R478) [Holzhausen 2018]
Substrates and products in Dictyocaulus viviparus: benzyloxycarbonyl-Ala-Ala-Asn-7-amido-4-methylcoumarin + H2O -> benzyloxycarbonyl-Ala-Ala-Asn + 7-amino-4-methylcoumarin [Holzhausen 2018]; bovine collagen types I + H2O -> ? [Holzhausen 2018]; bovine collagen types II + H2O -> ? [Holzhausen 2018]
Inhibitors (-) in Dictyocaulus viviparus: cystatin (0.1 mM, 90.5% remaining activity) [Holzhausen 2018]; iodoacetic acid (0.1 mM, 82.4% remaining activity) [Holzhausen 2018]; no inhibition by the general cysteine protease inhibitor E-64 [Holzhausen 2018]; N-benzyloxycarbonyl-Val-Ala-Asp(O-Me) fluoromethyl ketone (0.1 mM, 0.23% remaining activity) [Holzhausen 2018]; pepstatin A (0.01 mM, 86.9% remaining activity) [Holzhausen 2018]
KM in Dictyocaulus viviparus: 0.05195 mM for benzyloxycarbonyl-Ala-Ala-Asn-7-amido-4-methylcoumarin (pH 5.5, 39°C) [Holzhausen 2018]
kcat in Dictyocaulus viviparus: 0.33 s-1 for benzyloxycarbonyl-Ala-Ala-Asn-7-amido-4-methylcoumarin (pH 5.5, 39°C) [Holzhausen 2018]
Function in Dictyocaulus viviparus: metabolism (for sufficient functionality, recombinant legumain-1 needs trans-activation through Dictyocaulus viviparus cathepsin L-2. Since recombinant legumain-1 needs trans-activation through a cathepsin, it is probably involved in an enzyme cascade and therefore remains interesting as a candidate in a multi-component vaccine) [Holzhausen 2018]
Source tissue in Dictyocaulus viviparus: gut [Holzhausen 2018]; intestine [Holzhausen 2018]; testis [Holzhausen 2018]
Post-translational modification in Dictyocaulus viviparus: glycoprotein (C-terminal hexa-His-tag is cleaved off together with the pro-peptide) [Holzhausen 2018]
Molecular weight in Dictyocaulus viviparus: 48310 Da (calculated from sequence) [Holzhausen 2018]; 50000 Da (MALDI-TOF mass spectrometry analysis) [Holzhausen 2018]
pH optimum in Dictyocaulus viviparus: 5.5 (recombinant legumain-1 after trans-activation) [Holzhausen 2018]
Temperature optimum in Dictyocaulus viviparus: 35-39 °C (recombinant legumain-1 after trans-activation) [Holzhausen 2018]
Cloning in Dictyocaulus viviparus: C-terminal hexa-His-tagged is expressed in the yeast Pichia pastoris [Holzhausen 2018]
Application in Dictyocaulus viviparus: medicine (since recombinant legumain-1 needs trans-activation through a cathepsin, it is probably involved in an enzyme cascade and therefore remains interesting as a candidate in a multi-component vaccine) [Holzhausen 2018]
Names used in Dictyocaulus viviparus: LEG-1 [Holzhausen 2018]; legumain-1 [Holzhausen 2018]

Protein in Vigna radiata: studied in [Baumgartner 1977]
Natural substrates and products in Vigna radiata: Vicilin + H2O -> ? (degradation of the principal reserve protein present in Vigna radiata seeds) [Baumgartner 1977]
Substrates and products in Vigna radiata: Benzyloxycarbonyl-Ala 4-nitrophenyl ester + H2O -> Benzyloxycarbonyl-Ala + 4-nitrophenol [Baumgartner 1977]; Benzyloxycarbonyl-Asn nitrophenyl ester + H2O -> Benzyloxycarbonyl-Asn + 4-nitrophenol [Baumgartner 1977]; Benzyloxycarbonyl-Gly 4-nitrophenyl ester + H2O -> Benzyloxycarbonyl-Gly + 4-nitrophenol [Baumgartner 1977]; benzyloxycarbonyl-Phe 4-nitrophenyl ester + H2O -> benzyloxycarbonyl-Phe + 4-nitrophenol [Baumgartner 1977]; Benzyloxycarbonyl-Tyr 4-nitrophenyl ester + H2O -> Benzyloxycarbonyl-Tyr + 4-nitrophenol [Baumgartner 1977]; tert-butoxycarbonyl-Asn nitrophenyl ester + H2O -> tert-butoxycarbonyl-Asn + 4-nitrophenol [Baumgartner 1977]; Tert-Butoxycarbonyl-Gln 4-nitrophenyl ester + H2O -> Tert-Butoxycarbonyl-Gln + 4-nitrophenol [Baumgartner 1977]; Vicilin + H2O -> Hydrolyzed vicilin [Baumgartner 1977]
Activators (+) in Vigna radiata: 2-mercaptoethanol (10 mM, 300% activation) [Baumgartner 1977]
Inhibitors (-) in Vigna radiata: not: EDTA; N-tosyl-L-lysine chloromethyl ketone; phenylmethylsulfonyl fluoride [Baumgartner 1977]; NEM [Baumgartner 1977]; PCMB [Baumgartner 1977]
Source tissue in Vigna radiata: cotyledon [Baumgartner 1977]
Subunits in Vigna radiata: monomer (1 * 22500, Vigna radiata, SDS-PAGE) [Baumgartner 1977]
Molecular weight in Vigna radiata: 22500 Da (1 * 22500, Vigna radiata, SDS-PAGE) [Baumgartner 1977]; 23500 Da (Vigna radiata, gel filtration) [Baumgartner 1977]
pH optimum in Vigna radiata: 5.1 (vicilin) [Baumgartner 1977]
Temperature optimum in Vigna radiata: 35 °C (assay at) [Baumgartner 1977]
Thermal stability in Vigna radiata: 35 °C (10 min, stable up to) [Baumgartner 1977]; 50 °C (10 min, complete inactivation) [Baumgartner 1977]

Protein in Glycine max: studied in [Scott 1992, Hara-Nishimura 2004]
Substrates and products in Glycine max: Proglycinin + H2O -> ? (cleavage takes place between the conserved Asn and Gly residues) [Scott 1992]; Prolegumin + H2O -> ? (cleavage takes place between the conserved Asn and Gly residues) [Scott 1992]; ETRNGVEE + H2O -> ETRN + GVEE [Hara-Nishimura 2004]; SESENGLEET + H2O -> SESEN + GLEET [Hara-Nishimura 2004]
Activators (+) in Glycine max: DTT (stimulates) [Scott 1992]; DTT [Hara-Nishimura 2004]; EDTA [Hara-Nishimura 2004]
Inhibitors (-) in Glycine max: Cu2+ [Scott 1992]; Hg2+ [Scott 1992]; L-3-carboxy-2,3-trans-epoxypropionyl-leucyl-amido(4-guanidino)butane [Scott 1992]; alpha2-macroglobulin; leupeptin; not: EDTA; pepstatin [Scott 1992]
Localisation in Glycine max: soluble [Hara-Nishimura 2004]; vacuole [Hara-Nishimura 2004]
Post-translational modification in Glycine max: glycoprotein [Scott 1992]
Subunits in Glycine max: monomer (1 * 33000-33800) [Hara-Nishimura 2004]
Molecular weight in Glycine max: 45000 Da (soybean, HPLC size exclusion chromatography) [Scott 1992]
pH optimum in Glycine max: 5-5.5 [Hara-Nishimura 2004]
Purification in Glycine max: native enzyme from dry seeds, to homogeneity [Hara-Nishimura 2004]
Names used in Glycine max: Asparaginyl endopeptidase [Hara-Nishimura 2004]; vacuolar processing enzyme [Hara-Nishimura 2004]; VPE [Hara-Nishimura 2004]

Protein in Fasciola gigantica: A6Y9U8, A6Y9U9 (A6Y9U8: legumain-1, differentiated from legumain-2 by N-terminal sequence; collected from bile ducts and gall bladders of naturally infected cattle; A6Y9U9: legumain-2, differentiated from legumain-1 by N-terminal sequence; collected from bile ducts and gall bladders of naturally infected cattle) [Adisakwattana 2007]
Substrates and products in Fasciola gigantica: benzoyl-Asn-4-nitroanilide + H2O -> benzoyl-Asn + 4-nitroaniline (Bz-Asn-pNA, recombinant protein, at 37°C) [Adisakwattana 2007]
Inhibitors (-) in Fasciola gigantica: 1,10-phenanthroline (concentration of 1 mM, 10 min before addition of substrate, 40% inhibition; concentration of 1mM, 10 min before addition of substrate, 40% inhibition observed) [Adisakwattana 2007]; benzyloxycarbonyl-L-Ala-L-Ala-azaAsn-chloromethylketone (Z-Ala-Ala-AzaAsn-CMK, 1 microM, 10 min before addition of substrate, 100% inhibition; Z-Ala-Ala-AzaAsn-CMK, 1 microM, 10 min before addition of substrate, 100% inhibition observed) [Adisakwattana 2007]; iodoacetamide (concentration of 5 mM,10 min before addition of substrate, 100% inhibition; concentration of 5 mM, 10 min before addition of substrate, 100% inhibition determined) [Adisakwattana 2007]; no significant inhibition by trans-epoxysuccinyl-L-leucylamido-(4-guanidino) butane (E-64) in a concentration of 10 microM, leupeptin in a concentration of 10 microM or pepstatin in a concentration of 5 microM; no significant inhibition observed by using trans-epoxysuccinyl-L-leucylamido-(4-guanidino) butane (E-64) in a concentration of 10 microM, leupeptin in a concentration of 10 microM or pepstatin in a concentration of 5 microM [Adisakwattana 2007]; phenylmethanesulfonyl fluoride (PMSF, concentration of 2 mM, 10 min before addition of substrate, 66% inhibition; PMSF, concentration of 2 mM, 10 min before addition of substrate, 66% inhibition shown) [Adisakwattana 2007]
Specific activity in Fasciola gigantica: activity profile shown in crude worm protein extracts but not in excretion-secretion products of adult parasites, inhibition assay described, exon boundaries, landmark residues/motifs, and target areas for N- and C-terminal processing indicated [Adisakwattana 2007]; activity profile shown in crude worm protein extracts but not in excretion-secretion products of adult parasites, inhibition assay, exon boundaries, landmark residues/motifs, and target areas for N- and C-terminal processing [Adisakwattana 2007]
Localisation in Fasciola gigantica: intracellular (crude worm protein extracts but not in excretion-secretion products of adult parasites, polyclonal antisera and activity assay) [Adisakwattana 2007]
Source tissue in Fasciola gigantica: intestinal epithelium (caecal epithelium, 2-6 week old juveniles and adults, mRNA expression also in metacercariae) [Adisakwattana 2007]
Post-translational modification in Fasciola gigantica: proteolytic modification (N-terminal and C-terminal cleavage sites predicted, N-terminal sequence) [Adisakwattana 2007]; proteolytic modification (N-terminal and C-terminal cleavage sites predicted, N-terminal sequence indicated) [Adisakwattana 2007]
pH optimum in Fasciola gigantica: 5.4 (activity assay at, maximum of activity observed at pH 5-6) [Adisakwattana 2007]; 5.4 (activity assay at, maximum of activity observed at pH 56) [Adisakwattana 2007]
pH range in Fasciola gigantica: 2-7 (assay under different pH conditions tested in 0.2 M sodium citrate/citric acid, 1 mM DTT at 37°C, no enzyme activity observed at pH 4 and below, activity dropped to 55% at pH 7) [Adisakwattana 2007]; 2-7 (assay under different pH conditions tested in 0.2 M sodium citrate/citric acid, 1 mM DTT at 37°C, no enzyme activity observed at pH 4 and below, activity drops to 55% at pH 7) [Adisakwattana 2007]
Temperature optimum in Fasciola gigantica: 37 °C (activity assay at) [Adisakwattana 2007]
Cloning in Fasciola gigantica: inserted in pET20b(+), transformed into the Escherichia coli BL21(DE3)pLysS strain [Adisakwattana 2007]
Purification in Fasciola gigantica: recombinant His-tagged enzyme from Escherichia coli, gel filtration and SDS-PAGE [Adisakwattana 2007]
Names used in Fasciola gigantica: AEP [Adisakwattana 2007]; Asparaginyl endopeptidase [Adisakwattana 2007]

Protein in Opisthorchis viverrini: Q208S4 [Laha 2008]
Natural substrates and products in Opisthorchis viverrini: asparaginyl endopeptidases are cysteine proteases that hydrolyze peptides and proteins on the carboxyl side of asparagine residues [Laha 2008]
Substrates and products in Opisthorchis viverrini: Z-Ala-Ala-Asn-7-amido-4-methylcoumarin + H2O -> Z-Ala-Ala-Asn + 7-amino-4-methylcoumarin [Laha 2008]
Inhibitors (-) in Opisthorchis viverrini: iodoacetamide (complete inhibition at 5 mM inhibitor concentration) [Laha 2008]
Specific activity in Opisthorchis viverrini: the specific activity of recombinant asparaginyl endopeptidase is lower than that detected for excretory-secretory products of adult worm [Laha 2008]
Source tissue in Opisthorchis viverrini: adult [Laha 2008]; egg [Laha 2008]; gut [Laha 2008]; juvenile [Laha 2008]; metacercaria [Laha 2008]
Post-translational modification in Opisthorchis viverrini: glycoprotein (potential N-linked glycosylation sites (NXS/T) are detected at Asn-68 and Asn-173) [Laha 2008]
Molecular weight in Opisthorchis viverrini: 47000 Da (determined by SDS-PAGE) [Laha 2008]
pH optimum in Opisthorchis viverrini: 7 (in 0.1 M sodium phosphate) [Laha 2008]
Temperature optimum in Opisthorchis viverrini: 37 °C (assay at) [Laha 2008]
pH stability in Opisthorchis viverrini: no activity at pH 6.0 [Laha 2008]
Cloning in Opisthorchis viverrini: recombinant Ov-AEP-1 is expressed as hexa-His tag in Escherichia coli in inclusion bodies [Laha 2008]
Purification in Opisthorchis viverrini: recombinant enzyme is purified by affinity chromatography using His-Trap nickel columns [Laha 2008]
Renaturation in Opisthorchis viverrini: to obtain bioactive recombinant protein, the protein isolated in its denatured form is refolded by stepwise dialysis (1 M urea increments every 24 h) against phosphate buffered saline, pH 7.4 [Laha 2008]
Application in Opisthorchis viverrini: diagnostics (potential for serodiagnosis of human opisthorchiasisas immunodiagnostic antigen) [Laha 2008]
Names used in Opisthorchis viverrini: Asparaginyl endopeptidase [Laha 2008]; legumain [Laha 2008]; Ov-aep-1 [Laha 2008]

Protein in Mammalia: studied in [Dall 2016]
Substrates and products in Mammalia: acetoacetyl-CoA synthetase + H2O -> ? [Dall 2016]; annexin A2 + H2O -> ? [Dall 2016]; cathepsin B + H2O -> ? [Dall 2016]; cathepsin H + H2O -> ? [Dall 2016]; cathepsin L + H2O -> ? [Dall 2016]; cathepsin S + H2O -> ? [Dall 2016]; cystatin C + H2O -> ? [Dall 2016]; cystatin E + H2O -> ? [Dall 2016]; Fibronectin + H2O -> ? [Dall 2016]; contrasting its endopeptidase activity, legumain can develop a carboxypeptidase activity which remains stable at neutral pH [Dall 2016]; myelin basic protein + H2O -> ? [Dall 2016]; progelatinase A + H2O -> ? [Dall 2016]; Tau-protein + H2O -> ? [Dall 2016]; Tetanus toxin C-terminal fragment + H2O -> ? [Dall 2016]
Inhibitors (-) in Mammalia: the enzyme is not inhibited by the broad spectrum cysteine protease inhibitors E-64, PMSF nor by the aspartate protease inhibitor pepstatin A [Dall 2016]
Function in Mammalia: malfunction (in pathological settings, such as cancer or Alzheimer's disease, the proper association of legumain activities with the corresponding cellular compartments is breached) [Dall 2016]; physiological function (the lysosomal enzyme contributes to antigen processing for class II MHC presentation) [Dall 2016]
Localisation in Mammalia: cytosol [Dall 2016]; extracellular [Dall 2016]; lysosome [Dall 2016]; nucleus [Dall 2016]

Protein in Haemonchus contortus: leg-1 (Q2UVF3) (gene leg-1; barber pole worm, parasitic nematode) [Oliver 2006]
Substrates and products in Haemonchus contortus: Z-Ala-Ala-Asn-7-amido-4-methylcoumarin + H2O -> Z-Ala-Ala-Asn + 7-amino-4-methylcoumarin [Oliver 2006]
Inhibitors (-) in Haemonchus contortus: 1,10-phenanthroline (27.5% inhibition at 5 mM) [Oliver 2006]; 4-(2-aminoethyl) benzenesulfonyl fluoride (AEBSF, 45.8% inhibition at 5 mM) [Oliver 2006]; E64 (17.1% inhibition at 0.001 mM) [Oliver 2006]; leupeptin (47.3% inhibition at 1 mM) [Oliver 2006]; N-ethylmaleimide (complete inhibition at 2 mM) [Oliver 2006]; pepstatin A (8.4% inhibition at 0.1 mM) [Oliver 2006]; Z-Phe-Ala-CHN2 (i.e. benzyloxycarbonyl-phenylalanyl-alanyl-diazomethane, 40.8% inhibition at 0.01 mM) [Oliver 2006]
Specific activity in Haemonchus contortus: 1.35 µmol/min/mg (membrane-bound fraction) [Oliver 2006]
Localisation in Haemonchus contortus: membrane (bound) [Oliver 2006]; microvillus (surface, of intestinal cells) [Oliver 2006]
Source tissue in Haemonchus contortus: intestine (microvillar surface) [Oliver 2006]
Subunits in Haemonchus contortus: x * 49000, about, amino acid sequence calculation, x * 75000, recombinant GST-fusion enzyme, SDS-PAGE [Oliver 2006]
Molecular weight in Haemonchus contortus: 49000 Da (x * 49000, about, amino acid sequence calculation, x * 75000, recombinant GST-fusion enzyme, SDS-PAGE) [Oliver 2006]; 75000 Da (x * 49000, about, amino acid sequence calculation, x * 75000, recombinant GST-fusion enzyme, SDS-PAGE) [Oliver 2006]
pH optimum in Haemonchus contortus: 7 [Oliver 2006]
Cloning in Haemonchus contortus: gene leg-1, DNA and amino acid sequence determination and analysis, sequence comparison, phylogenetic tree, expression in Escherichia coli as GST-fusion protein [Oliver 2006]
Names used in Haemonchus contortus: asparaginyl proteinase [Oliver 2006]

Protein in unidentified plant: studied in [Dall 2016]
Substrates and products in unidentified plant: 11S/12S proglobulin + H2O -> ? [Dall 2016]; Albumin + H2O -> ? [Dall 2016]; cyclic knottin + H2O -> ? [Dall 2016]; Gliadin + H2O -> ? [Dall 2016]; globulin + H2O -> ? [Dall 2016]; glutelin + H2O -> ? [Dall 2016]; Kalata-type cyclic peptide + H2O -> ? [Dall 2016]; plant legumain shows a preference for bulky residues at P3 position [Dall 2016]; proconcanavalin A + H2O -> ? [Dall 2016]; prolegumain + H2O -> ? [Dall 2016]; serine protease inhibitor precursor + H2O -> ? [Dall 2016]
Inhibitors (-) in unidentified plant: the enzyme is not inhibited by the broad spectrum cysteine protease inhibitors E-64, PMSF nor by the aspartate protease inhibitor pepstatin A [Dall 2016]
Function in unidentified plant: physiological function (plant legumains are key enzymes in the processing and activation of seed storage proteins during seed maturation. Plants legumains are important components of the immune system. Plant legumains are discussed as main mediators of programmed cell death) [Dall 2016]
Localisation in unidentified plant: vacuole [Dall 2016]
Source tissue in unidentified plant: pericarp [Dall 2016]; seed [Dall 2016]; vegetative cell [Dall 2016]

Protein in Blastocystis hominis: D1M8Z4 [Wu 2010]; GSBLH_T00001922001 (D8M176) [Nourrisson 2016]
Substrates and products in Blastocystis hominis: benzyloxycarbonyl-Ala-Ala-Asn-7-amido-4-methylcoumarin + H2O -> benzyloxycarbonyl-Ala-Ala-Asn + 7-amino-4-methylcoumarin [Wu 2010, Nourrisson 2016]
Inhibitors (-) in Blastocystis hominis: carbobenzyloxy-Ala-Ala-(aza-Asn)-epoxycarboxylate ethyl ester [Wu 2010]
Post-translational modification in Blastocystis hominis: proteolytic modification (activation of the recombinant legumain is autocatalytic and triggered by acidic pH) [Nourrisson 2016]
Subunits in Blastocystis hominis: x * 30000, 2-D electrophoresis [Wu 2010]
Molecular weight in Blastocystis hominis: 30000 Da (x * 30000, 2-D electrophoresis) [Wu 2010]; 40000 Da (SDS-PAGE) [Nourrisson 2016]; 45200 Da (calculated) [Nourrisson 2016]
pH optimum in Blastocystis hominis: 7.5 (biphasic pH optima with peaks at pH 4 (about 70% activity) and pH 7.5 (100% activity)) [Wu 2010]; 3-4 [Nourrisson 2016]
pH range in Blastocystis hominis: 3.5-8 [Wu 2010]
Cloning in Blastocystis hominis: glutathione S-transferase-fusion protein expressed in Escherichia coli BL21(DE3) [Wu 2010]; expression in Escherichia coli [Nourrisson 2016]
Purification in Blastocystis hominis: affinity chromatography (glutathione-Sepharose) [Wu 2010]
Names used in Blastocystis hominis: legumain [Wu 2010]

Protein in Schistosoma japonicum: HAEM (P42665) (the enzyme contains a Cys at position 197) [Brindley 2004]
Natural substrates and products in Schistosoma japonicum: Hemoglobin + H2O -> ? (the enzyme is involved in host hemoglobin degradation) [Brindley 2004]
Substrates and products in Schistosoma japonicum: Hemoglobin + H2O -> ? [Brindley 2004]
Localisation in Schistosoma japonicum: extracellular (the enzyme is secreted into the digestive tract of host animals) [Brindley 2004]
Source tissue in Schistosoma japonicum: activity only in adult worms [Brindley 2004]
Post-translational modification in Schistosoma japonicum: proteolytic modification (autoactivation) [Brindley 2004]
Subunits in Schistosoma japonicum: x * 31000, SDS-PAGE, x * 50000, amino acid sequence calculation of the proenzyme [Brindley 2004]; structure analysis, overview [Brindley 2004]
Molecular weight in Schistosoma japonicum: 31000 Da (x * 31000, SDS-PAGE, x * 50000, amino acid sequence calculation of the proenzyme) [Brindley 2004]; 50000 Da (x * 31000, SDS-PAGE, x * 50000, amino acid sequence calculation of the proenzyme) [Brindley 2004]
Names used in Schistosoma japonicum: Antigen Sj32 [Brindley 2004]; hemoglobinase [Brindley 2004]; the enzyme belongs to the C13 peptidase family [Brindley 2004]; schistosome legumain [Brindley 2004]; Sj32 [Brindley 2004]

Protein in Theobroma cacao: CCN51 variety [Santana 2016]
Function in Theobroma cacao: physiological function (TcLeg3 may be related to the mobilization of reserve proteins) [Santana 2016]; physiological function (TcLeg6 is related to embryogenesis) [Santana 2016]; physiological function (TcLeg9 is related to development and defense against pathogens) [Santana 2016]
Expression in Theobroma cacao: down-regulated (in the cotyledons of germinating seeds, the accumulation of transcripts of gene TcLeg3 decreases 90fold from the initial time (quiescent seed) to the 30th day) [Santana 2016]; up-regulated (in the cotyledons of germinating seeds, the TcLeg9 expression rises from time zero to the 20th day, with an approximate 64fold increase as compared to the control) [Santana 2016]
Source tissue in Theobroma cacao: integument (gene TcLeg3 shows an accumulation of transcripts for all analyzed tissues. It is least expressed in the root, which is used as calibrator (1.00X), and is most expressed in the seed (21.7X) and tegument (21.5X). Expression in tegument (21.5X), seed (21.7X), leaf (9.9X), and stalk (17.8X). The TcLeg9 gene shows expression in all organs and tissues analyzed. The leaf is the organ with the highest expression (25.5X) as compared to the calibrator (root). Statistically significant differences are observed in the tegument (4.7X), leaf (25.6X), and stalk (19.0X) as compared to the expression in the root (1.00X)) [Santana 2016]; leaf (gene TcLeg3 shows an accumulation of transcripts for all analyzed tissues. It is least expressed in the root, which is used as calibrator (1.00X), and is most expressed in the seed (21.7X) and tegument (21.5X). Expression in tegument (21.5X), seed (21.7X), leaf (9.9X), and stalk (17.8X). The TcLeg9 gene shows expression in all organs and tissues analyzed. The leaf is the organ with the highest expression (25.5X) as compared to the calibrator (root). Statistically significant differences are observed in the tegument (4.7X), leaf (25.6X), and stalk (19.0X) as compared to the expression in the root (1.00X)) [Santana 2016]; root (gene TcLeg3 shows an accumulation of transcripts for all analyzed tissues. It is least expressed in the root, which is used as calibrator (1.00X), and is most expressed in the seed (21.7X) and tegument (21.5X). Expression in tegument (21.5X), seed (21.7X), leaf (9.9X), and stalk (17.8X). The TcLeg9 gene shows expression in all organs and tissues analyzed. The leaf is the organ with the highest expression (25.5X) as compared to the calibrator (root). Statistically significant differences are observed in the tegument (4.7X), leaf (25.6X), and stalk (19.0X) as compared to the expression in the root (1.00X)) [Santana 2016]; seed (gene TcLeg3 shows an accumulation of transcripts for all analyzed tissues. It is least expressed in the root, which is used as calibrator (1.00X), and is most expressed in the seed (21.7X) and tegument (21.5X). Expression in tegument (21.5X), seed (21.7X), leaf (9.9X), and stalk (17.8X). The TcLeg9 gene shows expression in all organs and tissues analyzed. The leaf is the organ with the highest expression (25.5X) as compared to the calibrator (root). Statistically significant differences are observed in the tegument (4.7X), leaf (25.6X), and stalk (19.0X) as compared to the expression in the root (1.00X). TcLeg6 is only expressed in the stages of seed development. No transcripts of TcLeg6 gene are detected in the analysis of the mature seed (quiescent) and germinating cotyledon) [Santana 2016]
Source tissue in Theobroma cacao: stalk (gene TcLeg3 shows an accumulation of transcripts for all analyzed tissues. It is least expressed in the root, which is used as calibrator (1.00X), and is most expressed in the seed (21.7X) and tegument (21.5X). Expression in tegument (21.5X), seed (21.7X), leaf (9.9X), and stalk (17.8X). The TcLeg9 gene shows expression in all organs and tissues analyzed. The leaf is the organ with the highest expression (25.5X) as compared to the calibrator (root). Statistically significant differences are observed in the tegument (4.7X), leaf (25.6X), and stalk (19.0X) as compared to the expression in the root (1.00X)) [Santana 2016]
Post-translational modification in Theobroma cacao: proteolytic modification (three-dimensional modeling shows that the propeptide, which is located in the terminal C region of legumains blocks the catalytic cleft) [Santana 2016]
Names used in Theobroma cacao: TcLEG3 (Tc03_g025550) [Santana 2016]; TcLEG6 (Tc06_g006030) [Santana 2016]; TcLEG9 (Tc09_g004580) [Santana 2016]

Protein in Vicia sativa: studied in [Müntz 2002]
Natural substrates and products in Vicia sativa: 11S proglobulin + H2O -> ? (processing to the active trimer) [Müntz 2002]; during germination and seedling growth legumains might also act as processing enzymes, protein processing and degradation by legumains, overview [Müntz 2002]; protein + H2O -> peptides (enzyme is involved mainly in storage protein breakdown) [Müntz 2002]
Substrates and products in Vicia sativa: 11S proglobulin + H2O -> ? (degradation of unassembled proteins or misfolded precursors) [Müntz 2002]; octapeptides basing on the processing sites of 11S proglobulin + H2O -> ? [Müntz 2002]
Localisation in Vicia sativa: cell wall [Müntz 2002]; vacuole (protein storage vacuoles) [Müntz 2002]
Source tissue in Vicia sativa: cotyledon [Müntz 2002]; the precursor enzyme is synthesized at membrane-bound polysomes in the cytoplasm [Müntz 2002]; seed [Müntz 2002]
Post-translational modification in Vicia sativa: proteolytic modification (autocatalytic processing of inactive proenzyme to the active mature enzyme by removal of C- and N-terminally propeptides, activation takes place in the vacuole or cell wall after fusion with the ER bodies) [Müntz 2002]
Purification in Vicia sativa: from cotyledon [Müntz 2002]
Names used in Vicia sativa: As-specific vacuolar cysteine proteinase [Müntz 2002]

Protein in Papaver rhoeas: studied in [Bosch 2010]
Natural substrates and products in Papaver rhoeas: enzyme has high YVADase (caspase-1-like) activity (set to 100%). It also exhibits a significant level of IETDase (caspase-8) activity (39%) and DEVDase activity (18%). Unprocessed VPE1 has residual VEIDase (caspase-6) and LEVDase (caspase-4) activities, and negligible LEHDase (caspase-9) and GRRase (metacaspase) activities [Bosch 2010]; PrVPE1 binds to the DEVD tetrapeptide, a signature substrate for caspase-3 [Bosch 2010]
Localisation in Papaver rhoeas: vacuole (PrVPE1 localizes to a reticulate compartment resembling the vacuole) [Bosch 2010]
Source tissue in Papaver rhoeas: leaf [Bosch 2010]; pollen [Bosch 2010]; root [Bosch 2010]; stem [Bosch 2010]; stigma [Bosch 2010]
Post-translational modification in Papaver rhoeas: proteolytic modification (different processed forms of Papaver VPE exist) [Bosch 2010]
Molecular weight in Papaver rhoeas: 42000 Da (mature processed protein of 42 kDa, Western blot) [Bosch 2010]; 45000 Da (pro-protein of 53 kDa, Western blot) [Bosch 2010]; 53000 Da (pre-pro-protein of 53 kDa, Western blot) [Bosch 2010]
Names used in Papaver rhoeas: PrVPE1 [Bosch 2010]

References:
[Baumgartner 1977] Baumgartner, B.; Chrispeels, M.J. Purification and characterization of vicilin peptidohydrolase, the major endopeptidase in the cotyledons of mung-bean seedlings (1977), Eur. J. Biochem., 77, 223-233.
[Scott 1992] Scott, M.P.; Jung, R.; Muntz, K.; Nielsen, N.C. A protease responsible for post-translational cleavage of a conserved Asn-Gly linkage in glycinin, the major seed storage protein of soybean (1992), Proc. Natl. Acad. Sci. USA, 89, 658-662.
[Müntz 2002] Müntz, K.; Shutov, A.D. Legumains and their functions in plants (2002), Trends Plant Sci., 2, 1360-1385.
[Brindley 2004] Brindley, P.J.; Dalton, J.P. Schistosome legumain (2004), Handbook of Proteolytic Enzymes (Barrett, A. J. , Rawlings, N. D. , Woessner, J. F. , eds. )Academic Press, 2, 1305-1310.
[Hara-Nishimura 2004] Hara-Nishimura, I. Plant legumain, asparaginyl endopeptidase (2004), Handbook of Proteolytic Enzymes (Barrett, A. J. , Rawlings, N. D. , Woessner, J. F. , eds. )Academic Press, 2, 1310-1313.
[Oliver 2006] Oliver, E.M.; Skuce, P.J.; McNair, C.M.; Knox, D.P. Identification and characterization of an asparaginyl proteinase (legumain) from the parasitic nematode, Haemonchus contortus (2006), Parasitology, 133, 237-244.
[Adisakwattana 2007] Adisakwattana, P.; Viyanant, V.; Chaicumpa, W.; Vichasri-Grams, S.; Hofmann, A.; Korge, G.; Sobhon, P.; Grams, R. Comparative molecular analysis of two asparaginyl endopeptidases and encoding genes from Fasciola gigantica (2007), Mol. Biochem. Parasitol., 156, 102-116.
[Laha 2008] Laha, T.; Sripa, J.; Sripa, B.; Pearson, M.; Tribolet, L.; Kaewkes, S.; Sithithaworn, P.; Brindley, P.J.; Loukas, A. Asparaginyl endopeptidase from the carcinogenic liver fluke, Opisthorchis viverrini, and its potential for serodiagnosis (2008), Int. J. Infect. Dis., 12, 49-59.
[Wu 2010] Wu, B.; Yin, J.; Texier, C.; Roussel, M.; Tan, K.S. Blastocystis legumain is localized on the cell surface, and specific inhibition of its activity implicates a pro-survival role for the enzyme (2010), J. Biol. Chem., 285, 1790-1798.
[Bosch 2010] Bosch, M.; Poulter, N.S.; Perry, R.M.; Wilkins, K.A.; Franklin-Tong, V.E. Characterization of a legumain/vacuolar processing enzyme and YVADase activity in Papaver pollen (2010), Plant Mol. Biol., 74, 381-393.
[Santos-Silva 2012] Santos-Silva, L.K.; Soares-Costa, A.; Gerald, L.T.; Meneghin, S.P.; Henrique-Silva, F. Recombinant expression and biochemical characterization of sugarcane legumain (2012), Plant Physiol. Biochem., 57, 181-192.
[Dall 2016] Dall, E.; Brandstetter, H. Structure and function of legumain in health and disease (2016), Biochimie, 122, 126-150 .
[Nourrisson 2016] Nourrisson, C.; Wawrzyniak, I.; Cian, A.; Livrelli, V.; Viscogliosi, E.; Delbac, F.; Poirier, P. On Blastocystis secreted cysteine proteases a legumain-activated cathepsin B increases paracellular permeability of intestinal Caco-2 cell monolayers (2016), Parasitology, 143, 1713-1722 .
[Holzhausen 2018] Holzhausen, J.; Haake, C.; Schicht, S.; Hinse, P.; Jordan, D.; Kremmer, E.; Strube, C. Biological function of Dictyocaulus viviparus asparaginyl peptidase legumain-1 and its suitability as a vaccine target (2018), Parasitology, 145, 378-392 .
[Santana 2016] Santana, J.O.; Freire, L.; de Sousa, A.O.; Fontes Soares, V.L.; Gramacho, K.P.; Pirovani, C.P. Characterization of the legumains encoded by the genome of Theobroma cacao L (2016), Plant Physiol. Biochem., 98, 162-170 .